Organism: Vanderwaltozyma polyspora (strain ATCC 22028 / DSM 70294 / BCRC 21397 / CBS 2163 / NBRC 10782 / NRRL Y-8283 / UCD 57-17) (Kluyveromyces polysporus)

Member: Very-long-chain 3-oxoacyl-CoA reductase, gene Kpol_513p6, UniProt A7TMJ2, EC 1.1.1.330
  a very-long-chain (3R)-3-hydroxyacyl-CoA + NADP(+) = a very-long-chain 3-oxoacyl-CoA + NADPH + H(+) [RHEA:48680]
  Location: Endoplasmic reticulum membrane; Single-pass membrane protein
  Evidence for the pathway: by similarity

Pathway: fatty acid biosynthesis (lipid metabolism) in Vanderwaltozyma polyspora (strain ATCC 22028 / DSM 70294 / BCRC 21397 / CBS 2163 / NBRC 10782 / NRRL Y-8283 / UCD 57-17) (Kluyveromyces polysporus).
